Tetrahydrofolate interconversion in Macrococcoides caseolyticum (strain JCSC5402) (Macrococcus caseolyticus)

Class: One-carbon metabolism

Member: Bifunctional protein FolD, gene folD (MCCL_0686), UniProt B9EAY2, EC 1.5.1.5, 3.5.4.9
  (6R)-5,10-methylene-5,6,7,8-tetrahydrofolate + NADP(+) = (6R)-5,10-methenyltetrahydrofolate + NADPH [RHEA:22812]
  (6R)-5,10-methenyltetrahydrofolate + H2O = (6R)-10-formyltetrahydrofolate + H(+) [RHEA:23700]
  Function: Catalyzes the oxidation of 5,10-methylenetetrahydrofolate to 5,10-methenyltetrahydrofolate and then the hydrolysis of 5,10-methenyltetrahydrofolate to 10-formyltetrahydrofolate.
  Evidence for the pathway: by sequence model
Member: Serine hydroxymethyltransferase, gene glyA (MCCL_1766), UniProt B9E8F5, EC 2.1.2.1
  (6R)-5,10-methylene-5,6,7,8-tetrahydrofolate + glycine + H2O = (6S)-5,6,7,8-tetrahydrofolate + L-serine [RHEA:15481]
  Cofactors: pyridoxal 5'-phosphate
  Location: Cytoplasm
  Evidence for the pathway: by sequence model
